Functions of the ER–Mitochondrial contacts

Organism: Plasmodium falciparum 3D7
Source: Malaria Parasite Metabolic Pathways (MPMP)

Category: Physiology > Mitochondrial functions

Roles in the map and the genes that fill them:
- actin: PF3D7_1110700 (actin-like protein, putative); PF3D7_1246200 (actin I); PF3D7_1412500 (actin II)
- ATAD3A: PF3D7_0707400 (AAA family ATPase, putative)
- DRP1: PF3D7_1037500 (dynamin-like protein)
- EMC: PF3D7_0306700 (ER membrane protein complex subunit 5, putative); PF3D7_0607400 (G-protein associated signal transduction protein, putative); PF3D7_0811200 (ER membrane protein complex subunit 1, putative); PF3D7_1214400 (ER membrane protein complex subunit 6, putative); PF3D7_1410000 (ER membrane protein complex subunit 2, putative); PF3D7_1435400 (ER membrane protein complex subunit 4,)
- EMC7: PF3D7_1310500 (er membrane protein complex subunit 7, putative)
- GRP75: PF3D7_1134000 (PfHsp70-3)
- INF2: PF3D7_1219000 (formin 2)
- MFN2: PF3D7_0513400 (GTP-binding protein yiha1, yiha1)
- MICOS: PF3D7_0406500 (NYN domain-containing protein, putative)
- mtCU: PF3D7_0817100 (tRNA modification GTPase, putative)
- OPA1 (EC 2.1.1.-): PF3D7_0622200 (tRNA-2-methylthio-n(6)-dimethylallyladenosine synthase)
- ORP5/8: PF3D7_1131800 (oxysterol-binding protein, putative)
- PTPIP51 (EC 5.2.1.8): PF3D7_0322000 (peptidyl-prolyl cis-trans isomerase)
- REEP1: PF3D7_0316700 (protein yop1, putative)
- RRBP1: PF3D7_1335400 (reticulocyte binding protein 2 homologue a)
- RYAN: PF3D7_1014300 (spry domain-containing protein, putative)
- SERCA (EC 3.6.3.8): PF3D7_0106300 (calcium-transporting ATPase, ATP6)
- SLC 25A46: PF3D7_0905200 (mitochondrial carrier protein, putative)
- STARD7: PF3D7_0104200 (StAR-related lipid transfer protein)
- TIMc: PF3D7_0524700 (mitochondrial import receptor subunit TOM22, putative); PF3D7_0617000 (mitochondrial import receptor subunit TOM40, putative); PF3D7_0823700 (mitochondrial import receptor subunit TOM7, putative)
- TMX1 (EC 5.3.4.1): PF3D7_1352500 (thioredoxin-related protein, putative)
- TOMc: PF3D7_0726900 (mitochondrial import inner membrane translocase subunit TIM50, putative); PF3D7_1356200 (mitochondrial import inner membrane translocase subunit TIM23, putative); PF3D7_1420300 (DNL-type zinc finger protein; hsp70-escort protein 1); PF3D7_1434700 (mitochondrial import inner membrane translocase subunit TIM17, putative)
- VAP8: PF3D7_1439800 (vesicle-associated membrane protein, putative)
- VDAC: PF3D7_1432100 (voltage-dependent anion-selective channel protein, putative)
- VPS13: PF3D7_1021700 (vps13 domain-containing protein, putative); PF3D7_1346400 (vps13 domain-containing protein, putativ)
